Pathway figure: Slight up‐regulation of Kir2.1 channel promotes endothelial progenitor cells to transdifferentiate into a pericyte phenotype by Akt/mTOR/Snail pathway
Paper: Slight up‐regulation of Kir2.1 channel promotes endothelial progenitor cells to transdifferentiate into a pericyte phenotype by Akt/mTOR/Snail pathway. Xiaodong Cui, et al. J Cell Mol Med. 2021 Nov;25(21):10088-10100. PMC8572793, F6

Caption: Diagrammatic representations of Kir2.1 channel–mediated regulation of the direction of EPC differentiation. After the Kir2.1 channel is inhibited, EPC depolarization is induced, and autophagy is then induced, promoting EPC differentiation into ECs. In contrast, if the Kir2.1 channel is agitated, EPC hyperpolarization is promoted, and the Akt/mTOR/Snail signalling pathway is excited, inducing the transdifferentiation of EPCs into mesenchymal cells (pericytes) and moderating/maintaining stem cell stemness
